iAPECO1_1312: Glycine and Serine Metabolism
Organism: Escherichia coli APEC O1
14 reactions and 14 genes.

1. D-serine dehydrogenase (DSERDHr)
   Nicotinamide adenine dinucleotide phosphate + D-Serine <=> 2-Aminomalonate semialdehyde + H+ + Nicotinamide adenine dinucleotide phosphate - reduced  (cytosol)
   Genes: APECO1_RS08465

2. L-serine dehydrogenase (LSERDHr), EC 1.1.1.276
   Nicotinamide adenine dinucleotide phosphate + L-Serine <=> 2-Aminomalonate semialdehyde + H+ + Nicotinamide adenine dinucleotide phosphate - reduced  (cytosol)
   Genes: APECO1_RS08465

3. Glycerate kinase (GLYCK2), EC 2.7.1.31, 2.7.1.165
   ATP + (R)-Glycerate => D-Glycerate 2-phosphate + ADP + H+  (cytosol)
   Genes: APECO1_RS18085

4. N-methyltryptophan oxidase (MTRPOX), EC 1.5.3.2
   N-Methyltryptophan + H2O + O2 => Formaldehyde + Hydrogen peroxide + L-Tryptophan  (cytosol)
   Genes: APECO1_RS05345

5. Phosphoglycerate dehydrogenase (PGCD), EC 1.1.1.95
   3-Phospho-D-glycerate + Nicotinamide adenine dinucleotide => 3-Phosphohydroxypyruvate + H+ + Nicotinamide adenine dinucleotide - reduced  (cytosol)
   Genes: APECO1_RS16515

6. Phosphoserine transaminase (PSERT), EC 2.6.1.52
   3-Phosphohydroxypyruvate + L-Glutamate => 2-Oxoglutarate + O-Phospho-L-serine  (cytosol)
   Genes: APECO1_RS04645

7. Phosphoserine phosphatase (L-serine) (PSP_L), EC 3.1.3.3
   H2O + O-Phospho-L-serine => Phosphate + L-Serine  (cytosol)
   Genes: APECO1_RS25585

8. Glycine hydroxymethyltransferase, reversible (GHMT2r), EC 2.1.2.1
   L-Serine + 5,6,7,8-Tetrahydrofolate <=> Glycine + H2O + 5,10-Methylenetetrahydrofolate  (cytosol)
   Genes: APECO1_RS14425

9. Glycine C-acetyltransferase (GLYAT), EC 2.3.1.29, 2.3.1.37
   Acetyl-CoA + Glycine <=> L-2-Amino-3-oxobutanoate + Coenzyme A  (cytosol)
   Genes: APECO1_RS20695

10. L-serine deaminase (SERD_L), EC 4.3.1.15, 4.3.1.19, 4.3.1.17
   L-Serine => Ammonium + Pyruvate  (cytosol)
   Genes: APECO1_RS18045 or APECO1_RS09700 or APECO1_RS09700 or APECO1_RS21185

11. Phospho-L-serine phosphatase (periplasmic) (PSP_Lpp), EC 3.1.3.3
   H2O + O-Phospho-L-serine => Phosphate + L-Serine  (periplasm)
   Genes: APECO1_RS23205

12. Sarcosine oxidase (SARCOX), EC 1.5.3.1
   H2O + O2 + Sarcosine => Formaldehyde + Glycine + Hydrogen peroxide  (cytosol)
   Genes: APECO1_RS05345

13. D-serine deaminase (SERD_D), EC 4.3.1.18
   D-Serine => Ammonium + Pyruvate  (cytosol)
   Genes: APECO1_RS13345

14. L-threonine dehydrogenase (THRD), EC 1.1.1.103
   Nicotinamide adenine dinucleotide + L-Threonine => L-2-Amino-3-oxobutanoate + H+ + Nicotinamide adenine dinucleotide - reduced  (cytosol)
   Genes: APECO1_RS20690

Genes: APECO1_RS08465, APECO1_RS14425, APECO1_RS20695, APECO1_RS18085, APECO1_RS05345, APECO1_RS16515, APECO1_RS23205, APECO1_RS04645, APECO1_RS25585, APECO1_RS13345, APECO1_RS18045, APECO1_RS09700, APECO1_RS21185, APECO1_RS20690